Escherichia coli K-12 MG1655: transport reactions (part 6 of 6)

Source: EcoCyc

Reactions (part 6 of 6):
- arbutin [out] + PTSH-PHOSPHORYLATED [in] <=> arbutin-6-phosphate [in] + PTSH-MONOMER [in] (EC 2.7.1; TRANS-RXN-153; location: inner membrane (sensu Gram-negative Bacteria))
   enzyme: transport and phosphorylation of arbutin, encoded by bglF (b3722); evidence: computational, experimental, PMID 3034860, 1311089, 5335892
   enzyme: transport of arbutin, encoded by ascF (b2715); evidence: computational, experimental, PMID 1630307, 3042507
- an [HPr protein]-Nπ-phospho-L-histidine [in] + D-sorbitol [out] => D-sorbitol 6-phosphate [in] + an [HPr]-L-histidine [in] (EC 2.7.1.198; TRANS-RXN-169; location: inner membrane (sensu Gram-negative Bacteria))
   enzyme: transport and phosphorylation of D-sorbitol, encoded by mtlA (b3599); evidence: experimental, PMID 1100608. Note: MtlA transports D-sorbitol with low efficiency [PMID 1100608]
   enzyme: transport of D-sorbitol, encoded by gatA (b2094) + gatB (b2093) + gatC (b2092); Km D-sorbitol 3700 µM; evidence: experimental, PMID 1100602, 1100608
   enzyme: transport and phosphorylation of D-sorbitol, encoded by srlE (b2703) + srlB (b2704) + srlA (b2702); Km D-sorbitol 12 µM; evidence: computational, experimental, PMID 3553176, 3036766, 1100602, 1100608
- an [HPr protein]-Nπ-phospho-L-histidine [in] + N-acetylmuramate [out] => N-acetyl-β-muramate 6-phosphate [in] + an [HPr]-L-histidine [in] (EC 2.7.1.192; RXN0-17; location: inner membrane (sensu Gram-negative Bacteria))
   enzyme: N-acetylmuramic acid PTS permease, encoded by crr (b2417) + murP (b2429); evidence: computational, experimental, PMID 15060041
- an [HPr protein]-Nπ-phospho-L-histidine [in] + N-acetyl-D-glucosamine [out] => an [HPr]-L-histidine [in] + N-acetyl-D-glucosamine-6-phosphate [in] (EC 2.7.1.193; TRANS-RXN-167; location: inner membrane (sensu Gram-negative Bacteria))
   enzyme: N-acetyl-D-glucosamine PTS permease, encoded by manX (b1817) + manY (b1818) + manZ (b1819); evidence: experimental, PMID 6252281
   enzyme: N-acetylglucosamine PTS permease, encoded by nagE (b0679); evidence: experimental, PMID 2190615
- D-fructofuranose [out] + PTSH-PHOSPHORYLATED [in] => D-fructofuranose 6-phosphate [in] + PTSH-MONOMER [in] (TRANS-RXN-158A; location: inner membrane (sensu Gram-negative Bacteria))
   enzyme: D-fructofuranose PTS permease, encoded by manX (b1817) + manY (b1818) + manZ (b1819); evidence: experimental, PMID 4154035, 4153999. Note: Fructose is a low-affinity substrate of the mannose PTS [PMID 4153999].
- an [HPr protein]-Nπ-phospho-L-histidine [in] + D-mannitol [out] => D-mannitol 1-phosphate [in] + an [HPr]-L-histidine [in] (EC 2.7.1.197; TRANS-RXN-156; location: inner membrane (sensu Gram-negative Bacteria))
   enzyme: transport and phosphorylation of D-mannitol, encoded by srlE (b2703) + srlB (b2704) + srlA (b2702); Km D-mannitol 33000 µM; evidence: experimental, PMID 1100602, 1100608
   enzyme: D-mannitol transport, encoded by cmtA (b2933) + cmtB (b2934); evidence: computational, experimental, PMID 8353127
   enzyme: transport and phosphorylation of D-mannitol, encoded by mtlA (b3599); inhibited by D-sorbitol; Km D-mannitol 10 µM; evidence: computational, experimental, PMID 6309813, 6350293, 6437444, 2496114
- an [HPr protein]-Nπ-phospho-L-histidine [in] + salicin [out] => salicin 6-phosphate [in] + an [HPr]-L-histidine [in] (EC 2.7.1.199; TRANS-RXN-153A; location: inner membrane (sensu Gram-negative Bacteria))
   enzyme: transport and phosphorylation of salicin, encoded by bglF (b3722); evidence: computational, experimental, PMID 5335892, 1311089, 3034860
   enzyme: transport of salicin, encoded by ascF (b2715); evidence: computational, experimental, PMID 3042507, 1630307
- N-acetyl-D-mannosamine [out] + PTSH-PHOSPHORYLATED [in] => N-acetyl-D-mannosamine 6-phosphate [in] + PTSH-MONOMER [in] (TRANS-RXN0-446; location: inner membrane (sensu Gram-negative Bacteria))
   enzyme: N-acetyl-D-mannosamine PTS permease, encoded by manX (b1817) + manY (b1818) + manZ (b1819); evidence: experimental, PMID 9864311, 5545083
- Fe2+ [out] + GTP [in] + H2O [in] => Fe2+ [in] + GDP [in] + phosphate [in] + H+ [in] (TRANS-RXN-424; location: inner membrane (sensu Gram-negative Bacteria))
   enzyme: Fe2+ transporter, encoded by feoB (b3409); evidence: computational, experimental, PMID 8407793. Note: Fe2+ transport is initiated by GTP binding and halted by GTP hydrolysis [PMID 12446835, 18068722, 19629046].
- H2O [in] <=> H2O [out] (TRANS-RXN0-603; location: outer membrane (sensu Gram-negative Bacteria))
   enzyme: transport of water, encoded by ompF (b0929); evidence: curator inference, PMID 14665678
   enzyme: transport of H2O, encoded by ompC (b2215), phoE (b0241); evidence: curator inference, PMID 14665678
- a β-lactam [out] <=> a β-lactam [in] (TRANS-RXN-380; location: outer membrane (sensu Gram-negative Bacteria))
   enzyme: transport of a β-lactam antibiotic, encoded by ompF (b0929); evidence: experimental, PMID 7044293, 2580479. Note: Diffusion rates through OmpF vary and are affected by the physiochemical properties of the antibiotic
- a sugar [in] <=> a sugar [out] (RXN0-7209; location: outer membrane (sensu Gram-negative Bacteria))
   enzyme: transport of a sugar, encoded by phoE (b0241), ompC (b2215); evidence: curator inference, PMID 14665678
   enzyme: transport of a sugar, encoded by ompF (b0929); evidence: curator inference, experimental, PMID 14665678, 6294049
- a long-chain fatty acid [out] => a long-chain fatty acid [in] (RXN0-1802; location: outer membrane (sensu Gram-negative Bacteria))
   enzyme: long-chain fatty acid outer membrane porin; bacteriophage T2 binding, encoded by fadL (b2344); evidence: computational, experimental, PMID 10845710, 356053, 21593406, 3286621
- Mg2+ [out] => Mg2+ [in] (TRANS-RXN-141; location: inner membrane (sensu Gram-negative Bacteria))
   enzyme: Mg2+ transporter, encoded by corA (b3816); evidence: experimental, PMID 780341, 16834234
- an aromatic compound [in] <=> an aromatic compound [out] (RXN0-7206; location: outer membrane (sensu Gram-negative Bacteria))
   enzyme: transport of an aromatic carboxylate, encoded by ompF (b0929), phoE (b0241), ompC (b2215); evidence: curator inference, PMID 14665678
- curlin [in] => curlin [out] (RXN-5068; location: outer membrane (sensu Gram-negative Bacteria))
   enzyme: curli secretion and assembly complex, encoded by csgG (b1037) + csgF (b1038); evidence: experimental, PMID 16420357, 21645131, 19131513, 25219853
- DL-glyceraldehyde [out] <=> DL-glyceraldehyde [in] (TRANS-RXN0-536; location: inner membrane (sensu Gram-negative Bacteria))
   enzyme: diffusion of glyceraldehyde, encoded by glpF (b3927); evidence: experimental, PMID 6998951
- formate [in] <=> formate [out] (TRANS-RXN-1; location: inner membrane (sensu Gram-negative Bacteria))
   enzyme: formate transporter, encoded by focA (b0904); evidence: computational, experimental, PMID 8022272, 10082980, 20041954
   enzyme: formate channel, encoded by focB (b2492); evidence: computational, experimental, PMID 30247527, 9387241
- a disaccharide [in] <=> a disaccharide [out] (RXN0-7203; location: outer membrane (sensu Gram-negative Bacteria))
   enzyme: transport of a disaccharide, encoded by ompC (b2215), phoE (b0241); evidence: curator inference, PMID 14665678
   enzyme: transport of a disaccharide, encoded by ompF (b0929); evidence: curator inference, experimental, PMID 14665678, 6294049
- an amino acid [in] <=> an amino acid [out] (TRANS-RXN0-612; location: outer membrane (sensu Gram-negative Bacteria))
   enzyme: transport of an amino acid, encoded by ompC (b2215), ompF (b0929), phoE (b0241); evidence: curator inference, PMID 14665678
- a nucleoside [out] => a nucleoside [in] (TRANS-RXN0-468; location: outer membrane (sensu Gram-negative Bacteria))
   enzyme: outer membrane (deoxy)nucleoside channel, encoded by tsx (b0411); evidence: experimental, PMID 2458926, 791677
- an amide [in] <=> an amide [out] (RXN0-7245; location: outer membrane (sensu Gram-negative Bacteria))
   enzyme: transport of an amide, encoded by phoE (b0241), ompF (b0929), ompC (b2215); evidence: curator inference, PMID 14665678
- a nucleotide [in] <=> a nucleotide [out] (RXN0-7200; location: outer membrane (sensu Gram-negative Bacteria))
   enzyme: transport of a nucleotide, encoded by phoE (b0241), ompC (b2215), ompF (b0929); evidence: curator inference, PMID 14665678
- a sugar alcohol [in] <=> a sugar alcohol [out] (TRANS-RXN0-608; location: outer membrane (sensu Gram-negative Bacteria))
   enzyme: transport of a sugar alcohol, encoded by ompC (b2215), ompF (b0929), phoE (b0241); evidence: curator inference, PMID 14665678
- an aldonate [in] <=> an aldonate [out] (RXN0-7242; location: outer membrane (sensu Gram-negative Bacteria))
   enzyme: transport of an aldonate, encoded by phoE (b0241), ompF (b0929), ompC (b2215); evidence: curator inference, PMID 14665678
- a sugar alcohol [out] <=> a sugar alcohol [in] (RXN0-7189; location: inner membrane (sensu Gram-negative Bacteria))
   enzyme: diffusion of sugar alcohols, encoded by glpF (b3927); inhibited by Hg2+; evidence: experimental, PMID 6998951. Note: Generic version of glycerol transport reaction. Alternate substrates experience reduced transport rates.
- an organosulfur compound [in] <=> an organosulfur compound [out] (TRANS-RXN0-604; location: outer membrane (sensu Gram-negative Bacteria))
   enzyme: transport of an organosulfur compound, encoded by phoE (b0241), ompC (b2215), ompF (b0929); evidence: curator inference, PMID 14665678
- phosphinate [in] <=> phosphinate [out] (TRANS-RXN-381; location: inner membrane (sensu Gram-negative Bacteria))
   enzyme: hypophosphite transporter, encoded by focA (b0904); evidence: experimental, PMID 8022272
- a glycoside [in] <=> a glycoside [out] (RXN0-7210; location: outer membrane (sensu Gram-negative Bacteria))
   enzyme: transport of a glycoside, encoded by phoE (b0241), ompC (b2215), ompF (b0929); evidence: curator inference, PMID 14665678
- non-specific ion/solute [out] => non-specific ion/solute [in] (RXN0-1804; location: outer membrane (sensu Gram-negative Bacteria))
   enzyme: Transport of non-specific ion/solute, encoded by lamB (b4036); evidence: experimental, PMID 6444720
- glycerol 1-phosphate [in] <=> glycerol 1-phosphate [out] (TRANS-RXN0-598; location: outer membrane (sensu Gram-negative Bacteria))
   enzyme: transport of glycerol phosphate, encoded by ompC (b2215), ompF (b0929), phoE (b0241); evidence: curator inference, PMID 14665678
- Ni2+ [out] => Ni2+ [in] (TRANS-RXN-141B; location: inner membrane (sensu Gram-negative Bacteria))
   enzyme: Ni2+ transporter, encoded by corA (b3816); evidence: computational, experimental, PMID 1779764, 16835234
- a monocarboxylate [in] <=> a monocarboxylate [out] (RXN0-7207; location: outer membrane (sensu Gram-negative Bacteria))
   enzyme: transport of a monocarboxylate, encoded by phoE (b0241), ompC (b2215), ompF (b0929); evidence: curator inference, PMID 14665678
- N-acetylneuraminate [out] => N-acetylneuraminate [in] (RXN0-0; location: outer membrane (sensu Gram-negative Bacteria))
   enzyme: N-acetylneuraminic acid outer membrane channel, encoded by nanC (b4311); evidence: experimental, PMID 15743943, 22246445
- glycine [out] <=> glycine [in] (TRANS-RXN0-537; location: inner membrane (sensu Gram-negative Bacteria))
   enzyme: diffusion of glycine, encoded by glpF (b3927); evidence: experimental, PMID 6998951
- glycerol [out] <=> glycerol [in] (TRANS-RXN-131; location: inner membrane (sensu Gram-negative Bacteria))
   enzyme: diffusion of glycerol, encoded by glpF (b3927); inhibited by Hg2+; evidence: experimental, PMID 4563976
- a trisaccharide [in] <=> a trisaccharide [out] (RXN0-7204; location: outer membrane (sensu Gram-negative Bacteria))
   enzyme: transport of a trisaccharide, encoded by ompF (b0929); evidence: curator inference, experimental, PMID 14665678, 6294049
   enzyme: transport of a trisaccharide, encoded by phoE (b0241), ompC (b2215); evidence: curator inference, PMID 14665678
- an inositol [in] <=> an inositol [out] (TRANS-RXN0-614; location: outer membrane (sensu Gram-negative Bacteria))
   enzyme: transport of an inositol, encoded by ompC (b2215), ompF (b0929), phoE (b0241); evidence: curator inference, PMID 14665678
- glycine betaine [out] <=> glycine betaine [in] (TRANS-RXN0-490; location: outer membrane (sensu Gram-negative Bacteria))
   enzyme: transport of glycine betaine, encoded by ompC (b2215), ompF (b0929); evidence: experimental, PMID 2837616
- a lactone [in] <=> a lactone [out] (RXN0-7246; location: outer membrane (sensu Gram-negative Bacteria))
   enzyme: transport of a lactone, encoded by phoE (b0241), ompC (b2215), ompF (b0929); evidence: curator inference, PMID 14665678
- a nucleotide sugar [in] <=> a nucleotide sugar [out] (RXN0-7201; location: outer membrane (sensu Gram-negative Bacteria))
   enzyme: transport of a nucleotide sugar, encoded by phoE (b0241), ompC (b2215), ompF (b0929); evidence: curator inference, PMID 14665678
- a dicarboxylate [in] <=> a dicarboxylate [out] (TRANS-RXN0-609; location: outer membrane (sensu Gram-negative Bacteria))
   enzyme: transport of a dicarboxylate, encoded by ompC (b2215), phoE (b0241), ompF (b0929); evidence: curator inference, PMID 14665678
- a hydroxy carboxylate [in] <=> a hydroxy carboxylate [out] (RXN0-7243; location: outer membrane (sensu Gram-negative Bacteria))
   enzyme: transport of a hydroxy carboxylate, encoded by phoE (b0241), ompC (b2215), ompF (b0929); evidence: curator inference, PMID 14665678
- antimonous acid [out] <=> antimonous acid [in] (RXN0-7191; location: inner membrane (sensu Gram-negative Bacteria))
   enzyme: diffusion of antimonite, encoded by glpF (b3927); evidence: experimental, PMID 14970228, 9150238
- a short-chain carboxylate [in] <=> a short-chain carboxylate [out] (TRANS-RXN0-606; location: outer membrane (sensu Gram-negative Bacteria))
   enzyme: transport of a short-chain carboxylate, encoded by ompC (b2215), ompF (b0929), phoE (b0241); evidence: curator inference, PMID 14665678
- N,N',N''-triacetylchitotriose [out] => N,N',N''-triacetylchitotriose [in] (TRANS-RXN-481; location: outer membrane (sensu Gram-negative Bacteria))
   enzyme: chitotriose facilitated diffusion, encoded by chiP (b0681); evidence: computational, experimental, PMID 22797760, 16857666
- an organophosphorus compound [in] <=> an organophosphorus compound [out] (RXN0-7211; location: outer membrane (sensu Gram-negative Bacteria))
   enzyme: transport of an organophosphorus compound, encoded by phoE (b0241), ompF (b0929), ompC (b2215); evidence: curator inference, PMID 14665678
- hydrophilic solute or ion < 600 Da [out] <=> hydrophilic solute or ion < 600 Da [in] (RXN0-2481; location: outer membrane (sensu Gram-negative Bacteria))
   enzyme: transport of hydrophilic solute or ion < 600 Da, encoded by ompC (b2215); evidence: experimental, PMID 2580824. Note: Porin transport is non-specific. The remaining reactions associated with this enzyme are used to model porin-mediated diffusion during FBA.
   enzyme: transport of hydrophilic solute or ion < 600 Da, encoded by phoE (b0241); evidence: experimental, PMID 6289897. Note: Porin transport is non-specific. The remaining reactions associated with this enzyme are used to model porin-mediated diffusion during FBA.
   enzyme: porin, encoded by ompN (b1377); evidence: experimental, PMID 9642192
   enzyme: transport of hydrophilic solute or ion < 600 Da, encoded by ompF (b0929); inhibited by spermine, spermidine, putrescine, cadaverine; evidence: experimental, PMID 2580220, 2580824, 328491. Note: Porin transport is non-specific. The remaining reactions associated with this enzyme are used to model porin-mediated diffusion during FBA.
- an ion [in] <=> an ion [out] (TRANS-RXN0-601; location: outer membrane (sensu Gram-negative Bacteria))
   enzyme: transport of an ion, encoded by ompC (b2215), phoE (b0241); evidence: curator inference, PMID 14665678
   enzyme: transport of an ion, encoded by ompF (b0929); evidence: curator inference, experimental, PMID 14665678, 2580824
- H2O [out] <=> H2O [in] (TRANS-RXN-145; location: inner membrane (sensu Gram-negative Bacteria))
   enzyme: water channel AqpZ, encoded by aqpZ (b0875); evidence: experimental, PMID 10400575, 10518952, 7493926
- a sugar phosphate [in] <=> a sugar phosphate [out] (RXN0-7208; location: outer membrane (sensu Gram-negative Bacteria))
   enzyme: transport of a sugar phosphate, encoded by phoE (b0241), ompC (b2215), ompF (b0929); evidence: curator inference, PMID 14665678
- β-maltose [out] => β-maltose [in] (RXN0-1741; location: outer membrane (sensu Gram-negative Bacteria))
   enzyme: Transport of maltose, encoded by lamB (b4036); evidence: experimental, PMID 6444720, 6247333
- As(OH)3 [out] => As(OH)3 [in] (TRANS-RXN0-551; location: inner membrane (sensu Gram-negative Bacteria))
   enzyme: diffusion of arsenite, encoded by glpF (b3927); evidence: experimental, PMID 14970228
- nitrite [out] <=> nitrite [in] (TRANS-RXN-137; location: inner membrane (sensu Gram-negative Bacteria))
   enzyme: nitrite transporter NirC, encoded by nirC (b3367); evidence: experimental, PMID 18691156
- N-acetyl-β-neuraminate [out] => N-acetyl-β-neuraminate [in] (RXN-15315; location: outer membrane (sensu Gram-negative Bacteria))
   enzyme: N-acetyl-β-neuraminic acid outer membrane channel, encoded by nanC (b4311); evidence: curator inference, PMID 15743943
- S-methyl-5-thio-D-ribose [in] <=> S-methyl-5-thio-D-ribose [out] (TRANS-RXN0-615; location: outer membrane (sensu Gram-negative Bacteria))
   enzyme: transport of S-methyl-5-thio-D-ribose, encoded by ompC (b2215), ompF (b0929), phoE (b0241); evidence: curator inference, PMID 14665678
- fluoride [in] <=> fluoride [out] (TRANS-RXN0-498; location: inner membrane (sensu Gram-negative Bacteria))
   enzyme: F- channel, encoded by crcB (b0624); evidence: experimental, PMID 22194412
- an aldehyde [in] <=> an aldehyde [out] (RXN0-7247; location: outer membrane (sensu Gram-negative Bacteria))
   enzyme: transport of an aldehyde, encoded by ompF (b0929), phoE (b0241), ompC (b2215); evidence: curator inference, PMID 14665678
- an oligopeptide [in] <=> an oligopeptide [out] (RXN0-7202; location: outer membrane (sensu Gram-negative Bacteria))
   enzyme: transport of an oligopeptide, encoded by ompC (b2215), phoE (b0241); evidence: curator inference, PMID 14665678
   enzyme: transport of an oligopeptide, encoded by ompF (b0929); evidence: curator inference, experimental, PMID 14665678, 6294049
- a nucleobase [in] <=> a nucleobase [out] (TRANS-RXN0-611; location: outer membrane (sensu Gram-negative Bacteria))
   enzyme: transport of a nucleobase, encoded by ompC (b2215), ompF (b0929), phoE (b0241); evidence: curator inference, PMID 14665678
- urea [in] <=> urea [out] (TRANS-RXN0-460; location: inner membrane (sensu Gram-negative Bacteria))
   enzyme: diffusion of urea, encoded by glpF (b3927); evidence: experimental, PMID 6998951
- an amine [in] <=> an amine [out] (RXN0-7244; location: outer membrane (sensu Gram-negative Bacteria))
   enzyme: transport of an amine, encoded by ompC (b2215), ompF (b0929), phoE (b0241); evidence: curator inference, PMID 14665678
- a nucleoside [in] <=> a nucleoside [out] (RXN0-7199; location: outer membrane (sensu Gram-negative Bacteria))
   enzyme: transport of a nucleoside, encoded by phoE (b0241), ompC (b2215), ompF (b0929); evidence: curator inference, PMID 14665678
- a short-chain alcohol [in] <=> a short-chain alcohol [out] (TRANS-RXN0-607; location: outer membrane (sensu Gram-negative Bacteria))
   enzyme: transport of a short-chain alcohol, encoded by ompC (b2215), ompF (b0929), phoE (b0241); evidence: curator inference, PMID 14665678
- non-specific ion/solute [in] => non-specific ion/solute [out] (TRANS-RXN-86; location: inner membrane (sensu Gram-negative Bacteria))
   enzyme: small conductance mechanosensitive channel MscS, encoded by mscS (b2924); activated by γ-cyclodextrin, α-cyclodextrin, β-cyclodextrin, a methyl beta-cyclodextrin; evidence: experimental, PMID 12080120
   enzyme: potassium dependent, small conductance mechanosensitive channel, encoded by mscK (b0465); evidence: experimental, PMID 10202137, 12374733
   enzyme: large conductance mechanosensitive channel, encoded by mscL (b3291); activated by β-cyclodextrin; evidence: experimental, PMID 7511799, 7543101, 8890153
- a medium chain fatty acid [in] <=> a medium chain fatty acid [out] (RXN0-7241; location: outer membrane (sensu Gram-negative Bacteria))
   enzyme: transport of a medium chain fatty acid, encoded by ompC (b2215), ompF (b0929); evidence: curator inference, PMID 14665678
   enzyme: transport of a monosaccharide, encoded by phoE (b0241); evidence: curator inference, PMID 14665678
- hydrophilic solute < 900 Da [out] => hydrophilic solute < 900 Da [in] (RXN0-2542; location: outer membrane (sensu Gram-negative Bacteria))
   enzyme: mono-, di-, or trisaccharide transport, encoded by ompG (b1319); evidence: experimental, PMID 2473977, 9721282
- lipid A-core oligosaccharide (E. coli K-12 core type) [in] + ATP [in] + H2O [in] => lipid A-core oligosaccharide (E. coli K-12 core type) [out] + ADP [in] + phosphate [in] + H+ [in] (EC 7.5.2.6; TRANS-RXN-498; location: inner membrane (sensu Gram-negative Bacteria))
   enzyme: ATP-dependent lipid A-core flippase, encoded by msbA (b0914)
- L-lysine [in] + H+ [out] <=> L-lysine [out] + H+ [in] (TRANS-RXN-401; location: inner membrane (sensu Gram-negative Bacteria))
   enzyme: L-lysine exporter, encoded by lysO (b0874); evidence: experimental, PMID 25845847
- bis(L-histidinate)nickel(II) [out] + ATP [in] + H2O [in] => bis(L-histidinate)nickel(II) [in] + ADP [in] + phosphate [in] + H+ [in] (EC 7.2.2; TRANS-RXN0-630; location: inner membrane (sensu Gram-negative Bacteria))
   enzyme: nickel ABC transporter, encoded by nikA (b3476) + nikC (b3478) + nikB (b3477) + nikE (b3480) + nikD (b3479); evidence: computational, experimental, PMID 7934931, 22885853
- S-(2-aminoethyl)-L-cysteine [in] + H+ [out] <=> S-(2-aminoethyl)-L-cysteine [out] + H+ [in] (TRANS-RXN-492; location: inner membrane (sensu Gram-negative Bacteria))
   enzyme: thialysine exporter, encoded by lysO (b0874); Km S-(2-aminoethyl)-L-cysteine 1500 µM; evidence: experimental, PMID 25845847, 34487760
- D-selenomethionine [out] + ATP [in] + H2O [in] => D-selenomethionine [in] + ADP [in] + phosphate [in] + H+ [in] (TRANS-RXN-383; location: inner membrane (sensu Gram-negative Bacteria))
   enzyme: D-selenomethionine transport, encoded by metQ (b0197) + metI (b0198) + metN (b0199); Km D-selenomethionine 1.8 µM; evidence: experimental, PMID 30352853
- ammonium [out] => ammonium [in] (RXN-9615; location: inner membrane (sensu Gram-negative Bacteria))
   enzyme: transport of ammonium, encoded by amtB (b0451); evidence: experimental, PMID 16600, 9618533, 32662768
